Antagonism,LH receptor
Key event 1691, AOP-Wiki

Level of organisation: Molecular
Downstream events: Reduction, Progesterone synthesis

Part of:
- Luteinizing hormone receptor antagonism leading to reproductive dysfunction (AOP 309, as molecular initiating event)